Reteplase Action Pathway (SMP0000285, PW000307)

Organism: Homo sapiens
Category: Metabolite Pathway / Drug Action

Reactions:
1. Plasminogen (PLG) => Plasminogen (PLG) (the change is not specified); catalyst: Tissue-type plasminogen activator (PLAT); EC 3.4.21.68; in Extracellular Space
2. Coagulation factor V (F5) => Coagulation factor V (F5) (the change is not specified); catalyst: Prothrombin (F2); EC 3.4.21.5; in Extracellular Space
3. Coagulation factor VIII (F8) => Coagulation factor VIII (F8) (the change is not specified); catalyst: Prothrombin (F2); EC 3.4.21.5; in Extracellular Space
4. Coagulation factor X (F10) => Coagulation factor X (F10) (the change is not specified); catalyst: Tenase complex (F8, F9), Tissue factor:Coagulation factor VIIa (F7, F3); EC 3.4.21.22; in Extracellular Space
5. Prothrombin (F2) => Prothrombin (F2) (the change is not specified); in Extracellular Space
6. Coagulation factor XI (F11) => Coagulation factor XI (F11) (the change is not specified); catalyst: Coagulation factor XII (F12); EC 3.4.21.38
7. Coagulation factor IX (F9) => Coagulation factor IX (F9) (the change is not specified); catalyst: Coagulation factor XI (F11); EC 3.4.21.27; in Extracellular Space
8. Precursors of Prothrombin and coagulation factors VII, IX, ad X (F2) => Prothrombin and coagulation factors VII, IX and X (F2); catalyst: Vitamin K-dependent gamma-carboxylase (GGCX); EC 4.1.1.90; in Extracellular Space
9. Transport: Prothrombin and coagulation factors VII, IX and X (F2) => Prothrombin and coagulation factors VII, IX and X (F2)
10. Fibrinogen (FGA, FGB, FGG) => Fibrin (loose) (FGA, FGB, FGG); catalyst: Prothrombin (F2); EC 3.4.21.5; in Extracellular Space
11. Fibrin (loose) (FGA, FGB, FGG) => Fibrin (mesh) (FGA, FGB, FGG); catalyst: Coagulation factor XIIIa (F13B, F13A1); EC 2.3.2.13; in Extracellular Space
12. Fibrin (mesh) (FGA, FGB, FGG) => Fibrin degradation products (FGA, FGB, FGG); catalyst: Plasminogen (PLG); EC 3.4.21.7; in Extracellular Space
13. Reduced Vitamin K (phylloquinone) => Vitamin K1 2,3-epoxide; catalyst: Vitamin K-dependent gamma-carboxylase (GGCX); EC 4.1.1.90
14. Vitamin K1 2,3-epoxide => Reduced Vitamin K (phylloquinone); catalyst: Vitamin K epoxide reductase complex subunit 1 (VKORC1); EC 1.1.4.1

Regulation:
Activation (+): Collagen alpha-1(I) chain (COL1A1) [Extracellular Space]; Coagulation factor XII (F12) [Extracellular Space]; XII activated to XIIa by Collagen
Activation (+): Coagulation factor XII (F12) [Extracellular Space]; XII activated to XIIa by Plasma kallikrein; Plasma kallikrein (KLKB1) [Extracellular Space]
Activation (+): Coagulation factor XII (F12) [Extracellular Space]; Plasma prekallikrein activated to Plasma kallikrein by XIIa; Plasma kallikrein (KLKB1) [Extracellular Space]; Plasma kallikrein (KLKB1)
Activation (+): Reteplase activation of Plasminogen; Reteplase [Extracellular Space]; Plasminogen (PLG) [Extracellular Space]
Activation (+): Coagulation factor XIII B chain (F13B); Coagulation factor XIIIa (F13B, F13A1); Coagulation factor XIII A chain (F13A1); Coagulation factor XIII A and B activate to Coagulation factor XIIIa
Activation (+): Tissue factor:Coagulation factor VIIa (F7, F3); Coagulation factor VII (F7); Tissue factor (F3); Activate Coagulatin factor VII to VIIa by binding to Tissue Factor

Linked pathways:
Activate Coagulatin factor VII to VIIa by binding to Tissue Factor; Reteplase activation of Plasminogen; Coagulation factor XIII A and B activate to Coagulation factor XIIIa; XII activated to XIIa by Collagen; XII activated to XIIa by Plasma kallikrein; Plasma prekallikrein activated to Plasma kallikrein by XIIa

Proteins:
Coagulation factor V (F5, P12259); Plasminogen (PLG, P00747); Reteplase; Coagulation factor X (F10, P00742); Vitamin K epoxide reductase complex subunit 1 (VKORC1, Q9BQB6); Fibrinogen gamma chain (FGG, P02679); Coagulation factor VII (F7, P08709); Coagulation factor VIII (F8, P00451); Coagulation factor IX (F9, P00740); Tissue factor (F3, P13726); Collagen alpha-1(I) chain (COL1A1, P02452); Coagulation factor XII (F12, P00748); Coagulation factor XIII A chain (F13A1, P00488); Precursors of Prothrombin and coagulation factors VII, IX, ad X (F2, P00734); Prothrombin and coagulation factors VII, IX and X (F2, P00734); Coagulation factor XI (F11, P03951); Prothrombin (F2, P00734); Plasma kallikrein (KLKB1, P03952); Tissue-type plasminogen activator (PLAT, P00750); Coagulation factor XIII B chain (F13B, P05160); Fibrinogen alpha chain (FGA, P02671); Fibrinogen beta chain (FGB, P02675); Vitamin K-dependent gamma-carboxylase (GGCX, P38435)

Metabolites:
Reduced Vitamin K (phylloquinone); Vitamin K1 2,3-epoxide

Summary:
Reteplase is an enzyme that is part of the thrombolytics drug class, used to dissolve or break down blood clots. Reteplase activates plasminogen. Then zooming in even further to the endoplasmic reticulum within the liver, vitamin K1 2,3-epoxide uses vitamin K epoxide reductase complex subunit 1 to become reduced vitamin K (phylloquinone), and then back to vitamin K1 2,3-epoxide continually through vitamin K-dependent gamma-carboxylase. This enzyme also catalyzes precursors of prothrombin and coagulation factors VII, IX and X to prothrombin, and coagulation factors VII, IX and X. From there, these precursors and factors leave the liver cell and enter into the blood capillary bed. Once there, prothrombin is catalyzed into the protein complex prothrombinase complex which is made up of coagulation factor Xa/coagulation factor Va (platelet factor 3). These factors are joined by coagulation factor V. Through the two factors coagulation factor Xa and coagulation factor Va, thrombin is produced, which then uses fibrinogen alpha, beta, and gamma chains to create fibrin (loose). This is then turned into coagulation factor XIIIa, which is activated through coagulation factor XIII A and B chains. From here, fibrin (mesh) is produced which interacts with endothelial cells to cause coagulation. Plasmin is then created from fibrin (mesh), then joined by tissue-type plasminogen activator (reteplase) through plasminogen, and creates fibrin degradation products. These are enzymes that stay in your blood after your body has dissolved a blood clot. Coming back to the factors transported from the liver, coagulation factor X is catalyzed into a group of enzymes called the tenase complex: coagulation factor IX and coagulation factor VIIIa (platelet factor 3). This protein complex is also contributed to by coagulation factor VIII, which through prothrombin is catalyzed into coagulation factor VIIIa. From there, this protein complex is catalyzed into prothrombinase complex, the group of proteins mentioned above, contributing to the above process ending in fibrin degradation products. Another enzyme transported from the liver is coagulation factor IX which becomes coagulation factor IXa, part of the tense complex, through coagulation factor XIa. Coagulation factor XIa is produced through coagulation factor XIIa which converts coagulation XI to become coagulation factor XIa. Coagulation factor XIIa is introduced through chain of activation starting in the endothelial cell with collagen alpha-1 (I) chain, which paired with coagulation factor XII activates coagulation factor XIIa. It is also activated through plasma prekallikrein and coagulation factor XIIa which activate plasma kallikrein, which then pairs with coagulation factor XII simultaneously with the previous collagen chain pairing to activate coagulation XIIa. Lastly, the previously transported coagulation factor VII and tissue factor coming from a vascular injury work together to activate tissue factor: coagulation factor VIIa. This enzyme helps coagulation factor X catalyze into coagulation factor Xa, to contribute to the prothrombinase complex and complete the pathway.

References:
PMID 18520712, PMID 12173205, PMID 2318848, PMID 3030813, PMID 14574404, PMID 2888762